Text mining of the figure suggests these Homo sapiens genes: CD40, CD70, CTLA4, CD86, CD28, FOXP3

Caption: Mechanisms of action of blockade of inhibitory pathways or activation of costimulatory pathways to promote CD8+T cell priming after vaccination. Antagonist antibodies targeting checkpoint inhibitors may act at different steps during T cell priming or the antitumor activities of CD8+T cells: (i) Blocking CTLA-4, GITR or PD-L1/L2 or activating CD40, CD70 switches dendritic cells from tolerogenic to mature professional antigen-presenting cells that are efficient for CD8+T cell priming; (ii) Inhibition of the CTLA-4 and CD80-CD86 interaction promotes the CD28/CD80-CD86 costimulatory pathway; (iii) Inhibition of Treg via targeting of CTLA-4, PD-1, OX40, GITR alleviates the suppressor activity of these cells on effector CD8+T cells; (iv) Blockade of the interaction of PD-1/PD-L1 or Tim-3.
Paper: Is There Still Room for Cancer Vaccines at the Era of Checkpoint Inhibitors. Soumaya Karaki, et al. Vaccines (Basel). 2016 Dec;4(4):37. PMC5192357, F1
Pathway figure: Action of blockade of inhibitory pathways or activation of costimulatory pathways to promote CD8+T cell priming after vaccination
